Arylamine N-acetyltransferase 2 (gene NAT2, UniProt A4Z7P9, HMDBP09143, locus 8p22)

Organism: Homo sapiens
Type: enzyme
General function: Involved in acetyltransferase activity
Domains: Acetyltransf_2 (PF00797)

Reactions
Acetyl-CoA+an arylamine = Coenzyme A+an N-acetylarylamine (experimental data)
Paraxanthine = 5-Acetylamino-6-formylamino-3-methyluracil (experimental data; R07940)
reaction R08036 (experimental data)
reaction R08248 (experimental data)
reaction R08250 (experimental data)

Associated metabolites
Aniline; 3-Aminosalicylic acid

Gene Ontology
Function: catalytic activity; transferase activity; transferase activity, transferring acyl groups; transferase activity, transferring acyl groups other than amino-acyl groups; acyltransferase activity; acetyltransferase activity
Process: metabolic process

References
PMID 18304320